# allatostatin C receptor
KEGG ortholog K22872
Symbol: ASTC-R

## Functional classification
- KEGG Orthology (KO) > Brite Hierarchies > Protein families: signaling and cellular processes > G protein-coupled receptors
- G protein-coupled receptors > Rhodopsin family > Peptide > Somatostatin

## Genes in model organisms
- Drosophila melanogaster (fruit fly): AstC-R2, AstC-R1
- Caenorhabditis elegans (nematode): npr-16, npr-24

## Cross-references
- GO: 0008261

## References
- Kreienkamp HJ et al. Functional annotation of two orphan G-protein-coupled receptors, Drostar1 and -2, from Drosophila melanogaster and their ligands by reverse pharmacology. J Biol Chem 277:39937-43 (2002) doi:10.1074/jbc.M206931200
